SahR regulon
Novosphingobium aromaticivorans DSM 12444, RegPrecise 3

Biological process: Methionine metabolism
Effector: S-adenosylhomocysteine
Regulator family: ArsR
Regulator locus tag: Saro_3209
Regulog: SahR - Sphingomonadales
Regulator type: Transcription factor
Regulation mode: repressor
Size: 6 genes in 3 operons
Method: comparative genomics reconstruction; positions are relative to the first gene's start codon

Regulated operons:
Operon ahcY
  Site: ATATAAAGAAGTCTTTATAT at -105 (score 6.3)
  ahcY (Saro_2003): Adenosylhomocysteinase (EC 3.3.1.1)
Operon metK
  Site: ACATAAAGGTTTCTTTATAT at -30 (score 6.1)
  metK (Saro_0284): S-adenosylmethionine synthetase (EC 2.5.1.6)
Operon sahR-metF-metH2-metH
  Sites: ATATAAAGATATCTTTAAAC at -48 (score 6.5); ATATAAAGGTTTCTTTATAT at -18 (score 6.3)
  sahR (Saro_3209): Transcriptional regulator of methionine metabolism, ArsR family
  metF (Saro_3208): 5,10-methylenetetrahydrofolate reductase (EC 1.5.1.20)
  metH2 (Saro_3207): 5-methyltetrahydrofolate--homocysteine methyltransferase (EC 2.1.1.13)
  metH (Saro_3206): 5-methyltetrahydrofolate--homocysteine methyltransferase (EC 2.1.1.13)
